BOC (Boc homolog (mouse))
Signalling relations curated in SPIKE. Organism: Homo sapiens.

Interacts with: RIF1 (Y2H) [PMID 17145710]; LRIF1 (Y2H) [PMID 16169070]